WFDC2 (Homo sapiens): relations recorded in Comparative Toxicogenomics Database
Pathway Commons computed the links between genes from records about chemicals. Many just mean that two genes share a chemical or a treatment in the cited papers.

WFDC2 has its expression controlled by NOG [PMID 27188386]; TGFB1 [PMID 30165855].
WFDC2 is affected by 17beta-estradiol [PMID 20660070, 30165855]; 2,3,7,8-tetrachlorodibenzodioxine [PMID 12377990]; 4,4'-sulfonyldiphenol [PMID 30951980, 34979203]; 5-aza-2'-deoxycytidine [PMID 23300844]; Arsenic [PMID 25304211]; CGP 52608 [PMID 28238834]; Resveratrol [PMID 17257620]; Selenium [PMID 19244175]; Tanshinone I [PMID 15849732]; Vitamin E [PMID 19244175]; aflatoxin B1 [PMID 21641981]; all-trans-retinoic acid [PMID 16249480, 33167477]; asbestos [PMID 17297452]; belinostat [PMID 26272509, 27188386]; benzo[a]pyrene [PMID 27901495]; bis(2-ethylhexyl) phthalate [PMID 31163220]; calcitriol [PMID 26485663]; carbamazepine [PMID 25979313]; cisplatin [PMID 23300844]; cobalt dichloride [PMID 17553155]; diazinon [PMID 22964155]; dorsomorphin [PMID 27188386]; entinostat [PMID 26272509, 27188386]; fonofos [PMID 22847954]; lead(0) [PMID 28903495].
WFDC2 is affected by mercury dibromide [PMID 26272509, 27188386]; panobinostat [PMID 26272509, 27188386]; parathion [PMID 22847954]; phenylmercury acetate [PMID 26272509, 27188386]; progesterone [PMID 19690047, 20660070, 21540246]; silicon dioxide [PMID 25895662]; sodium arsenite [PMID 34032870]; tebuconazole [PMID 30458266]; terbufos [PMID 22847954]; trichostatin A [PMID 24935251, 26272509, 27188386]; uranium atom [PMID 15672453]; valproic acid [PMID 23179753, 24383497, 24935251, 25979313, 26272509, 27188386 and 2 more].
WFDC2 is in a complex with RORA.